Compound: Alanycarb
KEGG compound C18414

[Properties]
* Formula: C17H25N3O4S2
* Exact mass: 399.1286
* Mol weight: 399.53

[Classification]
* Pesticides > Pesticides > Insecticides > Carbamate insecticides

[Cross-references]
* CAS: 83130-01-2
* PubChem: 124489088
